CWC25 (Homo sapiens): relations recorded in PhosphoSitePlus

CWC25 has its phosphorylation controlled by CHEK1 [PMID 18669648, 20068231, 21712546, 21851590, 22424773, 23186163 and 6 more].